Pathway figure: PDK1-mediated TGFB/Smad signaling pathway by hypoxia in yellow cattle and yak PASMCs
Paper: Study on the Regulatory Mechanism of the PDK1-Mediated TGF-β/Smad Signaling Pathway in Hypoxia-Induced Yak Lungs. Yiyang Zhang, et al. Animals (Basel). 2024 Aug;14(16). PMC11350703, F18
Text mining of the figure suggests these Homo sapiens genes: PDK1, SPHK1, SMAD2, SMAD3

Caption: Regulation of PDK1-mediated TGF-β/Smad signaling pathway by hypoxia in yellow cattle and yak PASMCs. Solid lines indicate compatibility with the existing research base and experimental results on PDK1 and TGFβ/Smad signaling, and dashed lines indicate speculation with the experimental results that require further validation. Black is the pathway that is primarily affected by hypoxia in this study, and blue is the pathway that is secondarily affected by hypoxia
